MNXR196691: reaction in the MetaNetX namespace

Reaction: 17-hydroxy-3-oxo-4-pregnane-20-carboxyl-CoA (MNXM10076) = 3-oxochola-4,17-dien-22-oyl-CoA (MNXM1363383) + H2O (WATER)
Mass and charge balanced.
Compounds:
- 17-hydroxy-3-oxo-4-pregnane-20-carboxyl-CoA (MNXM10076; metacycM:CPD-13752), C43H62N7O19P3S, charge -4, SMILES C[C@H](C(=O)SCCNC(=O)CCNC(=O)[C@H](O)C(C)(C)COP(=O)([O-])OP(=O)([O-])OC[C@H]1O[C@@H](N2C=NC3=C2N=CN=C3N)[C@H](O)[C@@H]1OP(=O)([O-])[O-])[C@@]1(O)CC[C@H]2[C@@H]3CCC4=CC(=O)CC[C@]4(C)[C@H]3CC[C@@]21C
- 3-oxochola-4,17-dien-22-oyl-CoA (MNXM1363383; chebi:86020), C43H60N7O18P3S, charge -4, SMILES CC(C(=O)SCCNC(=O)CCNC(=O)[C@H](O)C(C)(C)COP(=O)([O-])OP(=O)([O-])OC[C@H]1O[C@@H](N2C=NC3=C2N=CN=C3N)[C@H](O)[C@@H]1OP(=O)([O-])[O-])=C1CC[C@H]2[C@@H]3CCC4=CC(=O)CC[C@]4(C)[C@H]3CC[C@]12C
- H2O (WATER; mnx:WATER), H2O, charge 0, SMILES [H]O[H]

The same reaction in each source database:
- Rhea 46336: 3-oxochola-4,17-dien-22-oyl-CoA + H2O = 17-hydroxy-3-oxochol-4-en-22-oyl-CoA
